2-acetylphloroglucinol acetyltransferase
EC 2.3.1.272
Class: Transferases > Acyltransferases > Transferring groups other than aminoacyl groups
Systematic name: 2-acetylphloroglucinol C-acetyltransferase
Also called: MAPG ATase

Reaction
* 2 2-acetylphloroglucinol = 2,4-diacetylphloroglucinol + phloroglucinol

Reactions in KEGG
* 2 2-Acetylphloroglucinol <=> 2,4-Diacetylphloroglucinol + Phloroglucinol (R12087)

Substrates
* 2-acetylphloroglucinol

Products
* 2,4-diacetylphloroglucinol; phloroglucinol

Comment
* The enzyme from the bacterium Pseudomonas sp. YGJ3 is composed of three subunits named PhlA, PhlB and PhlC. Production of 2,4-diacetylphloroglucinol, which has antibiotic activity, is strongly inhibited by chloride ions.

Orthologs
* 2-acetylphloroglucinol acetyltransferase (phlA, K22838)
* 2-acetylphloroglucinol acetyltransferase (phlC, K22839)
* 2-acetylphloroglucinol acetyltransferase (phlB, K22840)

History
* EC 2.3.1.272 created 2018

References
* Hayashi A et al. Molecular and catalytic properties of monoacetylphloroglucinol acetyltransferase from Pseudomonas sp. YGJ3. Biosci Biotechnol Biochem 76:559-66 (2012) PMID:22451400
